Ortholog: chloride channel Kb
KEGG ortholog K05018
Symbol: CLCNKB

[Pathways]
* Collecting duct acid secretion (map04966)

[Diseases]
* Bartter syndrome (H00239)

[Functional classification]
* KEGG Orthology (KO) > Brite Hierarchies > Protein families: signaling and cellular processes > Ion channels
* Ion channels > Chloride channels > Chloride channel (CLC)

[Genes in model organisms]
* Homo sapiens (human): CLCNKB
* Mus musculus (house mouse): Clcnkb
* Rattus norvegicus (rat): Clcnkb

[Cross-references]
* GO: 0005247
* TC: 2.A.49.2.5 2.A.49.2.15

[References]
* Kieferle S et al. Two highly homologous members of the ClC chloride channel family in both rat and human kidney. Proc Natl Acad Sci U S A 91:6943-7 (1994) PMID:8041726
